Dimethylallyl diphosphate biosynthesis in Bartonella bacilliformis (strain ATCC 35685 / KC583 / Herrer 020/F12,63)

Class: Isoprenoid biosynthesis

Sub-pathway: dimethylallyl diphosphate from (2E)-4-hydroxy-3-methylbutenyl diphosphate
Step 1 of 1: 4-hydroxy-3-methylbut-2-enyl diphosphate reductase, gene ispH (BARBAKC583_0406), UniProt A1URX2, EC 1.17.7.4
  isopentenyl diphosphate + 2 oxidized [2Fe-2S]-[ferredoxin] + H2O = (2E)-4-hydroxy-3-methylbut-2-enyl diphosphate + 2 reduced [2Fe-2S]-[ferredoxin] + 2 H(+) [RHEA:24488]
  dimethylallyl diphosphate + 2 oxidized [2Fe-2S]-[ferredoxin] + H2O = (2E)-4-hydroxy-3-methylbut-2-enyl diphosphate + 2 reduced [2Fe-2S]-[ferredoxin] + 2 H(+) [RHEA:24825]
  Cofactors: [4Fe-4S] cluster
  Evidence for the pathway: by sequence model
